MNXR194038: reaction in the MetaNetX namespace

Reaction: H(+) (MNXM1) [side 1] + Petrobactin (MNXM20400) [side 1] + ADP (MNXM40333) [side 1] + phosphate (MNXM9) [side 1] = Petrobactin (MNXM20400) [side 2] + ATP (MNXM3) [side 1] + H2O (WATER) [side 1]
Mass and charge balanced. Transport between compartments.
Compounds:
- H(+) (MNXM1; mnx:PROTON), H, charge 1, SMILES [H+]
- Petrobactin (MNXM20400; keggC:C22273), C34H50N6O11, charge 0, SMILES O=C(CC(O)(CC(=O)NCCCCNCCCNC(=O)C1=CC=C(O)C(O)=C1)C(=O)O)NCCCCNCCCNC(=O)C1=CC=C(O)C(O)=C1
- ADP (MNXM40333; chebi:456216), C10H12N5O10P2, charge -3, SMILES NC1=NC=NC2=C1N=CN2[C@@H]1O[C@H](COP(=O)([O-])OP(=O)([O-])[O-])[C@@H](O)[C@H]1O
- phosphate (MNXM9; chebi:43474), HO4P, charge -2, SMILES [H]OP(=O)([O-])[O-]
- ATP (MNXM3; chebi:30616), C10H12N5O13P3, charge -4, SMILES NC1=NC=NC2=C1N=CN2[C@@H]1O[C@H](COP(=O)([O-])OP(=O)([O-])OP(=O)([O-])[O-])[C@@H](O)[C@H]1O
- H2O (WATER; mnx:WATER), H2O, charge 0, SMILES [H]O[H]
EC numbers: 7.2.2

The same reaction in each source database:
- MetaCyc TRANS-RXN8J2-98: petrobactin [outside] + ATP [inside] + H2O [inside] => petrobactin [inside] + ADP [inside] + phosphate [inside] + H+ [inside]
